Category: Serine hydroxymethyltransferase family
Organism: Homo sapiens
Source: HGNC, mainclass

Members (2):
SHMT1, SHMT2